Anaphase promoting complex impacts repair choice by protecting ubiquitin signalling at DNA damage sites
The anaphase promoting complex impacts repair choice by protecting ubiquitin signalling at DNA damage sites. Kyungsoo Ha, et al. Nat Commun. 2017;8:15751. PMC5472795, F8

The DSBs in S/G2 cells can be processed by two competing factors, the Ku heterodimers and the MRN complex. (a) When a DSB is bound by Ku heterodimers, the break is then destined for NHEJ. (b) On the other hand, when a site is bound by MRN complex, the ends are resected and ssDNA generated, leading to the activation of ATR, Chk1 and APCCdh1, and eventually the destruction of USP1 and the recruitment of BRCA1. BRCA1 then expels RIF1 and reinforces the end resection, leading to further activation of ATR, Chk1 and APC.

Automatic matches of the figure's words to Homo sapiens gene names (unchecked): CDH1, CDC14B, APC, USP1, ATR, RNF8, RNF168, RIF1, BRCA1, RAD51
